Automatic matches of the figure's words to Homo sapiens gene names (unchecked): IL13RA1, TYK2, JAK2, STAT3, EGR1

Caption: Model of the bifurcating parallel signal transduction pathways downstream of the IL-13R that regulate 15-LO gene expression in primary human monocytes. The IL-13Rα1–Tyk2-mediated signaling pathway that is required for IL-13–inducible Egr-1 and CREB activation via MEK–ERK1/2 in primary human monocytes is shown in the dotted-line box.
Paper: Monocyte 15-Lipoxygenase Gene Expression Requires ERK1/2 MAPK Activity. Ashish Bhattacharjee, et al. J Immunol. ;185(9):5211-5224. PMC3061395, F10
Pathway figure: The bifurcating parallel signal transduction pathways downstream of the IL-13R that regulate 15-LO gene expression in primary human monocytes
